1,3-Dichlorobenzene
KEGG compound C19397
Also called: meta-Dichlorobenzene

[Properties]
  Formula: C6H4Cl2
  Exact mass: 145.9690
  Mol weight: 147.00

[Cross-references]
  CAS: 541-73-1
  PubChem: 124490069
  ChEBI: 36693
